Reaction: H2O + D-Val-Leu-Arg-p-nitroanilide <-> 4-Nitroaniline + D-Val-Leu-Arg (SABIO-RK)

Agkistrodon bilineatus: Serine endopeptidases (EC 3.4.21), P33588. Source: Isolation and characterization of a protein C activator from tropical moccasin venom (PMID 2385829).
  - H2O + D-Val-Leu-Arg-p-nitroanilide => 4-Nitroaniline + D-Val-Leu-Arg; tissue venom
  - D-Val-Leu-Arg-p-nitroanilide + H2O => D-Val-Leu-Arg + 4-Nitroaniline; tissue venom
Bos taurus: Serine endopeptidases (EC 3.4.21), PRSS1 (P00760). Source: Characterization of a fibrinogen-clotting enzyme from Trimeresurus stejnegeri venom, and comparative study with other venom proteases (PMID 9604287).
  - H2O + D-Val-Leu-Arg-p-nitroanilide => D-Val-Leu-Arg + 4-Nitroaniline; rate law Michaelis-Menten; pH 7.8; Km(D-Val-Leu-Arg-p-nitroanilide) 2.9e-05 M, concentration(D-Val-Leu-Arg-p-nitroanilide) 2e-06 to 0.004 M, kcat 8.917 s^-1, kcat/Km(D-Val-Leu-Arg-p-nitroanilide) 3.083e+05 M^-1 s^-1
Homo sapiens: tryptase (EC 3.4.21.59). Source: The heterogeneity of mast cell tryptase from human lung and skin (PMID 12605678).
  - D-Val-Leu-Arg-p-nitroanilide + H2O => 4-Nitroaniline + D-Val-Leu-Arg; tissue lung mast cell; rate law Hill Cooperativity; pH 8, 25 °C; S_half(D-Val-Leu-Arg-p-nitroanilide) 0.00112 M, Hill coefficient(D-Val-Leu-Arg-p-nitroanilide) 1.66, kcat/Km(D-Val-Leu-Arg-p-nitroanilide) 6340 M^-1 s^-1, concentration(D-Val-Leu-Arg-p-nitroanilide) 0.0001 to 0.004 M, kcat 7.1 s^-1
  - D-Val-Leu-Arg-p-nitroanilide + H2O => 4-Nitroaniline + D-Val-Leu-Arg; tissue lung mast cell; rate law Michaelis-Menten; pH 8, 25 °C; Km(D-Val-Leu-Arg-p-nitroanilide) 0.00349 M, kcat 21.1 s^-1, concentration(D-Val-Leu-Arg-p-nitroanilide) 0.0001 to 0.004 M, kcat/Km(D-Val-Leu-Arg-p-nitroanilide) 6050 M^-1 s^-1
  - D-Val-Leu-Arg-p-nitroanilide + H2O => D-Val-Leu-Arg + 4-Nitroaniline; tissue skin mast cell; rate law Michaelis-Menten; pH 8, 25 °C; concentration(D-Val-Leu-Arg-p-nitroanilide) 0.0001 to 0.004 M, kcat 31 s^-1, Km(D-Val-Leu-Arg-p-nitroanilide) 0.00311 M, kcat/Km(D-Val-Leu-Arg-p-nitroanilide) 9970 M^-1 s^-1
  - D-Val-Leu-Arg-p-nitroanilide + H2O => 4-Nitroaniline + D-Val-Leu-Arg; tissue skin mast cell; rate law Hill Cooperativity; pH 8, 25 °C; kcat 16.3 s^-1, Hill coefficient(D-Val-Leu-Arg-p-nitroanilide) 1.28, concentration(D-Val-Leu-Arg-p-nitroanilide) 0.0001 to 0.004 M, kcat/Km(D-Val-Leu-Arg-p-nitroanilide) 1.16e+04 M^-1 s^-1, S_half(D-Val-Leu-Arg-p-nitroanilide) 0.00141 M
Lachesis muta muta: Serine endopeptidases (EC 3.4.21), Q27J47. Source: Biochemical characterization and molecular cloning of a plasminogen activator proteinase (LV-PA) from bushmaster snake venom (PMID 17034951).
  - H2O + D-Val-Leu-Arg-p-nitroanilide => D-Val-Leu-Arg + 4-Nitroaniline; tissue venom; rate law Michaelis-Menten; pH 8, 25 °C; kcat/Km(D-Val-Leu-Arg-p-nitroanilide) 979.3 M^-1 s^-1, kcat 0.1704 s^-1, Km(D-Val-Leu-Arg-p-nitroanilide) 0.000174 ± 3.3e-05 M
Ophiophagus hannah: Serine endopeptidases (EC 3.4.21), A8QL56. Source: Characterization of a fibrinogen-clotting enzyme from Trimeresurus stejnegeri venom, and comparative study with other venom proteases (PMID 9604287).
  - H2O + D-Val-Leu-Arg-p-nitroanilide => D-Val-Leu-Arg + 4-Nitroaniline; tissue venom; rate law Michaelis-Menten; pH 7.8; concentration(D-Val-Leu-Arg-p-nitroanilide) 2e-06 to 0.004 M, Km(D-Val-Leu-Arg-p-nitroanilide) 0.00025 M, kcat/Km(D-Val-Leu-Arg-p-nitroanilide) 5.367e+04 M^-1 s^-1, kcat 13.43 s^-1
Trimeresurus mucrosquamatus: Serine endopeptidases (EC 3.4.21). Source: Characterization of a fibrinogen-clotting enzyme from Trimeresurus stejnegeri venom, and comparative study with other venom proteases (PMID 9604287).
  - D-Val-Leu-Arg-p-nitroanilide + H2O => 4-Nitroaniline + D-Val-Leu-Arg; tissue venom; rate law Michaelis-Menten; pH 7.8; Km(D-Val-Leu-Arg-p-nitroanilide) 0.0002 M, kcat/Km(D-Val-Leu-Arg-p-nitroanilide) 4.817e+04 M^-1 s^-1, kcat 9.617 s^-1, concentration(D-Val-Leu-Arg-p-nitroanilide) 2e-06 to 0.004 M
Trimeresurus stejnegeri: Serine endopeptidases (EC 3.4.21), Q8AY81. Source: Characterization of a fibrinogen-clotting enzyme from Trimeresurus stejnegeri venom, and comparative study with other venom proteases (PMID 9604287).
  - D-Val-Leu-Arg-p-nitroanilide + H2O => D-Val-Leu-Arg + 4-Nitroaniline; tissue venom; rate law Michaelis-Menten; pH 7.8; kcat 1.633 s^-1, concentration(D-Val-Leu-Arg-p-nitroanilide) 2e-06 to 0.004 M, Km(D-Val-Leu-Arg-p-nitroanilide) 0.000125 M, kcat/Km(D-Val-Leu-Arg-p-nitroanilide) 1.3e+04 M^-1 s^-1
Trimeresurus stejnegeri: Serine endopeptidases (EC 3.4.21), Q91516. Source: Characterization of a fibrinogen-clotting enzyme from Trimeresurus stejnegeri venom, and comparative study with other venom proteases (PMID 9604287).
  - D-Val-Leu-Arg-p-nitroanilide + H2O => D-Val-Leu-Arg + 4-Nitroaniline; tissue venom; rate law Michaelis-Menten; pH 7.8; Km(D-Val-Leu-Arg-p-nitroanilide) 0.000333 M, concentration(D-Val-Leu-Arg-p-nitroanilide) 2e-06 to 0.004 M, kcat 11.48 s^-1, kcat/Km(D-Val-Leu-Arg-p-nitroanilide) 3.433e+04 M^-1 s^-1